ModelSEED biochemistry: compounds

all-trans-retinyl 9Z-octadecenoate (cpd40254): formula C38H62O2, charge 0; SMILES CCCCCCCC/C=C\CCCCCCCC(=O)OC/C=C(C)/C=C/C=C(C)/C=C/C1=C(C)CCCC1(C)C; InChIKey FXKDHZXYYBPLHI-TUTABMRPSA-N; synonyms (2E,4E,6E,8E)-3,7-dimethyl-9-(2,6,6-trimethylcyclohex-1-en-1-yl)nona-2,4,6,8-tetraen-1-yl (9Z)-octadec-9-enoate; O(15)-[(9Z)-octadec-9-enoyl]retinol; O-oleoyl-all-trans-retinol; Retinol oleate; Retinol, (Z)-9-octadecenoate; Retinyl oleate; ChEBI 70760; reaction: Retinol + Glycerol trioleate <=> all-trans-retinyl 9Z-octadecenoate + di-(9Z)-octadecenoylglycerol (rxn51102)
N-acyl-4-hydroxy-15-methylhexadecasphinganine-1-phosphocholine (cpd40257): formula C23H48N2O7PR, charge 0; SMILES *C(=O)N[C@@H](COP(=O)([O-])OCC[N+](C)(C)C)[C@H](O)[C@H](O)CCCCCCCCCCC(C)C; ChEBI 70776; reaction: a 1,2-diacyl-sn-glycero-3-phosphocholine + N-acyl-4-hydroxy-15-methylhexadecasphinganine <=> a 1,2-diacyl-sn-glycerol + N-acyl-4-hydroxy-15-methylhexadecasphinganine-1-phosphocholine (rxn50324)
O-3-methylbutanoyl-(R)-carnitine (cpd40260): formula C12H23NO4, charge 0; SMILES CC(C)CC(=O)O[C@H](CC(=O)[O-])C[N+](C)(C)C; InChIKey IGQBPDJNUXPEMT-SNVBAGLBSA-N; synonyms (3R)-3-[(3-methylbutanoyl)oxy]-4-(trimethylazaniumyl)butanoate; O-(3-methylbutanoyl)-L-carnitine; isovaleryl-carnitine; MetaCyc CPD-25879; ChEBI 70819; reaction: Carnitine + Isovaleryl-CoA <=> CoA + O-3-methylbutanoyl-(R)-carnitine (rxn51997)
3-hydroxyadipyl-CoA (cpd40268): formula C27H39N7O20P3S, charge -5; SMILES CC(C)(COP(=O)([O-])OP(=O)([O-])OC[C@H]1O[C@@H](n2cnc3c(N)ncnc32)[C@H](O)[C@@H]1OP(=O)([O-])[O-])[C@@H](O)C(=O)NCCC(=O)NCCSC(=O)CC(O)CCC(=O)[O-]; InChIKey OTEACGAEDCIMBS-FOLKQPSDSA-I; synonyms 3'-phosphonatoadenosine 5'-{3-[(3R)-4-{[3-({2-[(5-carboxylato-3-hydroxypentanoyl)sulfanyl]ethyl}amino)-3-oxopropyl]amino}-3-hydroxy-2,2-dimethyl-4-oxobutyl] diphosphate}; ChEBI 70990; reaction: H2O + 5-Carboxy-2-pentenoyl-CoA <=> 3-hydroxyadipyl-CoA (rxn50327)
(2E)-13-methyltetradecenal (cpd40270): formula C15H28O, charge 0; SMILES CC(C)CCCCCCCCC/C=C/C=O; InChIKey XCQVBFWYULNOQE-ZRDIBKRKSA-N; synonyms (2E)-13-methyltetradec-2-enal; (E)-13-methyltetradec-2-enal; (E)-isopentadec-2-enal; trans-isopentadec-2-enal; ChEBI 70995; reaction: 15-methylhexadecasphing-4-enine 1-phosphate <=> Phosphoethanolamine + (2E)-13-methyltetradecenal (rxn50303)
dihydrodigoxin (cpd40271): formula C41H66O14, charge 0; SMILES C[C@H]1O[C@@H](O[C@H]2[C@@H](O)C[C@H](O[C@H]3[C@@H](O)C[C@H](O[C@H]4CC[C@@]5(C)[C@H](CC[C@@H]6[C@@H]5C[C@@H](O)[C@]5(C)[C@@H](C7COC(=O)C7)CC[C@]65O)C4)O[C@@H]3C)O[C@@H]2C)C[C@H](O)[C@@H]1O; InChIKey QYVJGQUFXQMOOE-WAFGNDRNSA-N; synonyms 3beta-[2,6-dideoxy-beta-D-ribo-hexopyranosyl-(1->4)-2,6-dideoxy-beta-D-ribo-hexopyranosyl-(1->4)-2,6-dideoxy-beta-D-ribo-hexopyranosyloxy]-12beta,14-dihydroxy-5beta-cardanolide; ChEBI 71002; reaction: 3 H+ + digoxin + 2 Fe(II)-[cytochrome c] <=> dihydrodigoxin + 2 Fe(III)-[cytochrome c] (rxn55275)
dihydrodigoxigenin (cpd40272): formula C23H36O5, charge 0; SMILES C[C@]12CC[C@H](O)C[C@H]1CC[C@@H]1[C@@H]2C[C@@H](O)[C@]2(C)[C@@H]([C@@H]3COC(=O)C3)CC[C@]12O; InChIKey MWPLZPAHTHIKQB-YNFYBLEISA-N; synonyms 3beta,12beta,14-trihydroxy-5beta-cardanolide; ChEBI 71004; reaction: 3 H+ + digoxigenin + 2 Fe(II)-[cytochrome c] <=> dihydrodigoxigenin + 2 Fe(III)-[cytochrome c] (rxn55277)
tetradecasphinganine (cpd40275): formula C14H32NO2, charge 1; SMILES CCCCCCCCCCC[C@@H](O)[C@@H]([NH3+])CO; InChIKey JDTJDLPFECSKQJ-UONOGXRCSA-O; synonyms (2S,3R)-1,3-dihydroxytetradecan-2-aminium; D-erythro-DHS (C14); D-erythro-dihydrosphingosine (C14); D-erythro-sphinganine (C14); d14:0; dihydrosphingosine (C14); sphinganine (C14); tetradecadihydrosphingosine; MetaCyc CPD-22568; ChEBI 71010; reaction: NADP + tetradecasphinganine <=> NADPH + H+ + 3-oxotetradecasphinganine (rxn50420)
13-methyltetradecanal (cpd40277): formula C15H30O, charge 0; SMILES CC(C)CCCCCCCCCCCC=O; InChIKey KEKMLOYOUUVRDN-UHFFFAOYSA-N; synonyms isopentadecanal; ChEBI 71034; reaction: 15-methylhexadecasphinganine 1-phosphate <=> Phosphoethanolamine + 13-methyltetradecanal (rxn50309)
2,3-didehydroadipoyl-CoA (cpd40278): formula C27H37N7O19P3S, charge -5; SMILES CC(C)(COP(=O)([O-])OP(=O)([O-])OC[C@H]1O[C@@H](n2cnc3c(N)ncnc32)[C@H](O)[C@@H]1OP(=O)([O-])[O-])[C@@H](O)C(=O)NCCC(=O)NCCSC(=O)C=CCCC(=O)[O-]; InChIKey ZFXICKRXPZTFPB-BIEWRJSYSA-I; synonyms 2,3-didehydroadipoyl-coenzyme A(5-); 3'-phosphonatoadenosine 5'-{3-[(3R)-4-{[3-({2-[(5-carboxylatopent-4-enoyl)sulfanyl]ethyl}amino)-3-oxopropyl]amino}-3-hydroxy-2,2-dimethyl-4-oxobutyl] diphosphate}; ChEBI 71044; reaction: Acetyl-CoA + 2,3-didehydroadipoyl-CoA <=> CoA + 3-oxo-5,6-didehydrosuberyl-CoA (rxn50317)
methyl 3-cyano-2-phenylpropanoate (cpd40280): formula C11H11NO2, charge 0; SMILES COC(=O)C(CC#N)c1ccccc1; InChIKey POZIFRPMDFGLIW-UHFFFAOYSA-N; synonyms 3-cyano-2-phenylpropanoic acid methyl ester; 3-cyano-2-phenylpropionic acid methyl ester; beta-(carbomethoxy)-beta-phenylpropionitrile; methyl 3-cyano-2-phenylpropionate; ChEBI 71185; reaction: 2 H2O + methyl 3-cyano-2-phenylpropanoate => NH3 + 4-methoxy-4-oxo-3-phenylbutanoate (rxn50330)
3-oxocyclopentanecarbonitrile (cpd40281): formula C6H7NO, charge 0; SMILES N#CC1CCC(=O)C1; InChIKey RJDDBRGASHENKL-UHFFFAOYSA-N; synonyms 3-cyanocyclopentanone; 3-ketocyclopentanecarbonitrile; ChEBI 71188; reaction: 2 H2O + 3-oxocyclopentanecarbonitrile => NH3 + 3-oxocyclopentanecarboxylate (rxn50326)
iminodiacetonitrile (cpd40282): formula C4H5N3, charge 0; SMILES N#CCNCC#N; InChIKey BSRDNMMLQYNQQD-UHFFFAOYSA-N; synonyms 1,1'-Imidodiacetonitrile; 2,2'-Iminobisacetonitrile; 2,2'-iminodiacetonitrile; 2-[(cyanomethyl)amino]acetonitrile; bis(cyanomethyl)amine; ChEBI 71189; reaction: 2 H2O + iminodiacetonitrile => NH3 + N-(cyanomethyl)glycine (rxn50325)
4-methoxy-4-oxo-3-phenylbutanoate (cpd40283): formula C11H11O4, charge -1; SMILES COC(=O)C(CC(=O)[O-])c1ccccc1; InChIKey KFUIOHIUIZFOOW-UHFFFAOYSA-M; synonyms 3-methoxycarbonyl-3-phenylbutanoate; 3-methoxycarbonyl-3-phenylbutyrate; 4-methoxy-4-oxo-3-phenylbutyrate; ChEBI 71190; reaction: 2 H2O + methyl 3-cyano-2-phenylpropanoate => NH3 + 4-methoxy-4-oxo-3-phenylbutanoate (rxn50330)
3-oxocyclopentanecarboxylate (cpd40284): formula C6H7O3, charge -1; SMILES O=C1CCC(C(=O)[O-])C1; InChIKey RDSNBKRWKBMPOP-UHFFFAOYSA-M; synonyms 3-ketocyclopentanecarboxylate; ChEBI 71191; reaction: 2 H2O + 3-oxocyclopentanecarbonitrile => NH3 + 3-oxocyclopentanecarboxylate (rxn50326)
N-(cyanomethyl)glycine (cpd40285): formula C4H5N2O2, charge -1; SMILES N#CCNCC(=O)[O-]; InChIKey QGLKBDIZFCYGIX-UHFFFAOYSA-M; synonyms 2-[(cyanomethyl)amino]acetate(1-); N-cyanomethylglycinate; [(cyanomethyl)amino]acetate; ChEBI 71192; reaction: 2 H2O + iminodiacetonitrile => NH3 + N-(cyanomethyl)glycine (rxn50325)
malonyl-CoA methyl ester (cpd40288): formula C25H36N7O19P3S, charge -4; SMILES COC(=O)CC(=O)SCCNC(=O)CCNC(=O)C(O)C(C)(C)COP(=O)([O-])OP(=O)([O-])OC[C@H]1O[C@@H](n2cnc3c(N)ncnc32)[C@H](O)[C@@H]1OP(=O)([O-])[O-]; InChIKey CHQAJZULNPRMEN-FZEDXVDRSA-J; synonyms 5'-O-[({[(15-hydroxy-16,16-dimethyl-3,5,10,14-tetraoxo-2-oxa-6-thia-9,13-diazaheptadecan-17-yl)oxy]phosphinato}oxy)phosphinato]-3'-O-phosphonatoadenosine; malonyl-coenzyme A methyl ester(4-); ChEBI 71242; reaction: S-Adenosyl-L-methionine + Malonyl-CoA <=> S-Adenosyl-homocysteine + malonyl-CoA methyl ester (rxn50332)
4-carboxy-2-thioxobutanoyl-CoA (cpd40289): formula C26H35N7O19P3S2, charge -5; SMILES CC(C)(COP(=O)([O-])OP(=O)([O-])OC[C@H]1O[C@@H](n2cnc3c(N)ncnc32)[C@H](O)[C@@H]1OP(=O)([O-])[O-])C(O)C(=O)NCCC(=O)NCCSC(=O)C(=S)CCC(=O)[O-]; InChIKey XGUNDVGKYLCWSV-FZEDXVDRSA-I; synonyms 4-carboxylato-2-thioxobutanoyl-coenzyme A(5-); 5'-O-({[(4-{[3-({2-[(4-carboxylato-2-thioxobutanoyl)sulfanyl]ethyl}amino)-3-oxopropyl]amino}-3-hydroxy-2,2-dimethyl-4-oxobutoxy)phosphinato]oxy}phosphinato)-3'-O-phosphonatoadenosine; ChEBI 71277; reaction: H2O + 5-Hydroxythiophene-2-carbonyl-CoA => 4-carboxy-2-thioxobutanoyl-CoA (rxn50355)
3-nitrotyramine (cpd40290): formula C8H11N2O3, charge 1; SMILES [NH3+]CCc1ccc(O)c([N+](=O)[O-])c1; InChIKey IUCYCHQMRZWPGT-UHFFFAOYSA-O; synonyms 4-(2-aminoethyl)-2-nitrophenol; 4-(2-ammonioethyl)-2-nitrophenolate; 4-(2-azaniumylethyl)-2-nitrophenolate; ChEBI 71286; reaction: H2O + O2 + 3-nitrotyramine => NH3 + H2O2 + H+ + 4-hydroxy-3-nitrophenylacetaldehyde (rxn50344)
cyclopeptine (cpd40292): formula C17H16N2O2, charge 0; SMILES CN1C(=O)c2ccccc2NC(=O)C1Cc1ccccc1; InChIKey KSQNKZMAMGACTL-UHFFFAOYSA-N; synonyms 3-benzyl-4-methyl-3,4-dihydro-1H-1,4-benzodiazepine-2,5-dione; ChEBI 71320; reaction: 2 ATP + S-Adenosyl-L-methionine + L-Phenylalanine + Anthranilate => 2 PPi + 2 AMP + S-Adenosyl-homocysteine + 2 H+ + cyclopeptine (rxn50341)
(3-nitro-4-oxidophenyl)acetate (cpd40293): formula C8H5NO5, charge -2; SMILES O=C([O-])Cc1ccc([O-])c([N+](=O)[O-])c1; InChIKey QBHBHOSRLDPIHG-UHFFFAOYSA-L; synonyms 4-hydroxy-3-nitrophenylacetate; ChEBI 71332; reaction: H2O + NAD + 4-hydroxy-3-nitrophenylacetaldehyde => NADH + 2 H+ + (3-nitro-4-oxidophenyl)acetate (rxn50351)
4'-methoxyisoflavan-2',4,7-triol (cpd40294): formula C16H16O5, charge 0; SMILES COc1ccc([C@@H]2COc3cc(O)ccc3C2O)c(O)c1; InChIKey YZBBUYKPTHDZHF-KNVGNIICSA-N; synonyms (3R)-3-(2-hydroxy-4-methoxyphenyl)chromane-4,7-diol; (3R)-7,2'-dihydroxy-4'-methoxyisoflavanol; ChEBI 71335; reaction: 4'-methoxyisoflavan-2',4,7-triol => H2O + medicarpin (rxn50386)
UDP-N-acetyl-alpha-D-muramoyl-L-alanyl-gamma-D-glutamyl-N(6)-(L-alanyl)-L-lysyl-D-alanyl-D-alanine (cpd40295): formula C43H67N10O27P2, charge -3; SMILES CC(=O)N[C@H]1[C@@H](OP(=O)([O-])OP(=O)([O-])OC[C@H]2O[C@@H](n3ccc(=O)[nH]c3=O)[C@H](O)[C@@H]2O)O[C@H](CO)[C@@H](O)[C@@H]1OC(C)C(=O)N[C@@H](C)C(=O)N[C@H](CCC(=O)N[C@@H](CCCCNC(=O)[C@H](C)[NH3+])C(=O)N[C@H](C)C(=O)N[C@H](C)C(=O)[O-])C(=O)[O-]; InChIKey BJRIMGIVIIHCDH-UGSCTMCDSA-K; ChEBI 71358; reaction: UDPMurAc(oyl-L-Ala-D-gamma-Glu-L-Lys-D-Ala-D-Ala) + L-Alanyl-tRNA <=> H+ + tRNA(Ala) + UDP-N-acetyl-alpha-D-muramoyl-L-alanyl-gamma-D-glutamyl-N(6)-(L-alanyl)-L-lysyl-D-alanyl-D-alanine (rxn48756)
8-oxo-dADP (cpd40296): formula C10H12N5O10P2, charge -3; SMILES Nc1ncnc2c1[nH]c(=O)n2[C@H]1C[C@H](O)[C@@H](COP(=O)([O-])OP(=O)([O-])[O-])O1; InChIKey FEPFWQCDWZFLGY-KVQBGUIXSA-K; synonyms 2'-deoxy-8-oxo-5'-O-[(phosphonatooxy)phosphinato]-8-hydroadenosine; 2'-deoxy-8-oxoadenosine-5'-diphosphate(2-); 8-oxo-2'-deoxyadenosine-5'-diphosphate(2-); MetaCyc 8-hydroxy-dADP, 8-oxo-dADP; ChEBI 71362; reaction: H2O + 8-oxo-dADP => Phosphate + H+ + 8-oxo-dAMP (rxn50359)
2-oxo-dADP (cpd40297): formula C10H12N5O10P2, charge -3; SMILES Nc1[nH]c(=O)nc2c1ncn2[C@H]1C[C@H](O)[C@@H](COP(=O)([O-])OP(=O)([O-])[O-])O1; InChIKey JYHPIPMSJVTYAP-KVQBGUIXSA-K; synonyms 2'-deoxy-2-oxo-5'-O-[(phosphonatooxy)phosphinato]-3-hydroadenosine; 2-OH-dADP; 2-hydroxy-dADP; MetaCyc CPD0-2643; ChEBI 71363; reaction: H2O + 2-oxo-dADP => Phosphate + H+ + 2-Hydroxy-dAMP (rxn50360)
2-oxo-AMP (cpd40298): formula C10H12N5O8P, charge -2; SMILES Nc1[nH]c(=O)nc2c1ncn2[C@@H]1O[C@H](COP(=O)([O-])[O-])[C@@H](O)[C@H]1O; InChIKey CGCGQFDYTLYDPF-UUOKFMHZSA-L; synonyms 2-oxo-5'-O-phosphonato-3-hydroadenosine; 2-oxoadenosine-5'-monophosphate(2-); ChEBI 71395; reaction: H2O + 2-oxo-ATP => PPi + H+ + 2-oxo-AMP (rxn56304)
11-methyldodecanoyl-CoA (cpd40300): formula C34H56N7O17P3S, charge -4; SMILES CC(C)CCCCCCCCCC(=O)SCCNC(=O)CCNC(=O)[C@H](O)C(C)(C)COP(=O)([O-])OP(=O)([O-])OC[C@H]1O[C@@H](n2cnc3c(N)ncnc32)[C@H](O)[C@@H]1OP(=O)([O-])[O-]; InChIKey SAZRNJMTRRCRJX-QYIUPXBKSA-J; synonyms 11-methyldodecanoyl-CoA(4-); 11-methyldodecanoyl-coenzyme A(4-); 3'-phosphonatoadenosine 5'-{3-[(3R)-3-hydroxy-4-{[3-({2-[(11-methyldodecanoyl)sulfanyl]ethyl}amino)-3-oxopropyl]amino}-2,2-dimethyl-4-oxobutyl] diphosphate}; isotridecanoyl-coenzyme A(4-); ChEBI 71427; reaction: H+ + Malonyl-CoA + 11-methyldodecanoyl-CoA <=> CoA + CO2 + 3-oxoisopentadecanoyl-CoA (rxn50371)